VNN2 (Homo sapiens): relations recorded in Recon X
These relations were computed from reaction records, so a cited paper may support only one of the underlying steps.

VNN2 catalyses a step that follows the step catalysed by ACAA1 [PMID 3597357, 4062874, 10453733, 10502673, 11047755]; ACAA2 [PMID 3597357, 4062874, 10453733, 10502673, 11047755]; CFAP410 [PMID 340460, 2115809, 2923620, 3338458, 8401296, 8549872 and 7 more]; COX4I1 [PMID 10453733, 10869362, 11047755, 12241082]; COX4I2 [PMID 10453733, 10869362, 11047755, 12241082]; COX5A [PMID 10453733, 10869362, 11047755, 12241082]; COX5B [PMID 10453733, 10869362, 11047755, 12241082]; COX6A1 [PMID 10453733, 10869362, 11047755, 12241082]; COX6A2 [PMID 10453733, 10869362, 11047755, 12241082]; COX6B1 [PMID 10453733, 10869362, 11047755, 12241082]; COX6B2 [PMID 10453733, 10869362, 11047755, 12241082]; COX6C [PMID 10453733, 10869362, 11047755, 12241082]; COX7A1 [PMID 10453733, 10869362, 11047755, 12241082]; COX7A2 [PMID 10453733, 10869362, 11047755, 12241082]; COX7A2L [PMID 10453733, 10869362, 11047755, 12241082]; COX7B [PMID 10453733, 10869362, 11047755, 12241082]; COX7B2 [PMID 10453733, 10869362, 11047755, 12241082]; COX7C [PMID 10453733, 10869362, 11047755, 12241082]; COX8A [PMID 10453733, 10869362, 11047755, 12241082]; COX8C [PMID 10453733, 10869362, 11047755, 12241082]; CYC1 [PMID 10453733, 11047755]; DHODH [PMID 9693067, 10453733, 10727948, 11047755]; ENTPD1 [PMID 3081514, 10453733, 11047755]; ENTPD3 [PMID 3081514, 10453733, 11047755]; ENTPD8 [PMID 3081514, 10453733, 11047755].
VNN2 catalyses a step that follows the step catalysed by ETFDH [PMID 10444348, 10453733, 11047755, 12049629]; GCDH [PMID 10567687, 11491533, 13163064]; HADHB [PMID 3597357, 4062874, 10453733, 10502673, 11047755]; LEFTY1 [PMID 3597357, 9214289, 10453733, 11047755]; MARK1 [PMID 340460, 2115809, 2923620, 3338458, 8401296, 8549872 and 7 more]; MYO5B [PMID 3597357, 4062874, 10453733, 10502673, 11047755]; NDUFA1 [PMID 7180843, 10453733, 11047755, 19185523, 19185524]; NDUFA10 [PMID 7180843, 10453733, 11047755, 19185523, 19185524]; NDUFA11 [PMID 7180843, 10453733, 11047755, 19185523, 19185524]; NDUFA12 [PMID 7180843, 10453733, 11047755, 19185523, 19185524]; NDUFA13 [PMID 7180843, 10453733, 11047755, 19185523, 19185524]; NDUFA2 [PMID 7180843, 10453733, 11047755, 19185523, 19185524]; NDUFA3 [PMID 7180843, 10453733, 11047755, 19185523, 19185524]; NDUFA4 [PMID 7180843, 10453733, 11047755, 19185523, 19185524]; NDUFA5 [PMID 7180843, 10453733, 11047755, 19185523, 19185524]; NDUFA6 [PMID 7180843, 10453733, 11047755, 19185523, 19185524]; NDUFA7 [PMID 7180843, 10453733, 11047755, 19185523, 19185524]; NDUFA8 [PMID 7180843, 10453733, 11047755, 19185523, 19185524]; NDUFA9 [PMID 7180843, 10453733, 11047755, 19185523, 19185524]; NDUFAB1 [PMID 7180843, 10453733, 11047755, 19185523, 19185524]; NDUFB1 [PMID 7180843, 10453733, 11047755, 19185523, 19185524]; NDUFB10 [PMID 7180843, 10453733, 11047755, 19185523, 19185524]; NDUFB2 [PMID 7180843, 10453733, 11047755, 19185523, 19185524]; NDUFB3 [PMID 7180843, 10453733, 11047755, 19185523, 19185524]; NDUFB4 [PMID 7180843, 10453733, 11047755, 19185523, 19185524].
VNN2 catalyses a step that follows the step catalysed by NDUFB5 [PMID 7180843, 10453733, 11047755, 19185523, 19185524]; NDUFB6 [PMID 7180843, 10453733, 11047755, 19185523, 19185524]; NDUFB7 [PMID 7180843, 10453733, 11047755, 19185523, 19185524]; NDUFB8 [PMID 7180843, 10453733, 11047755, 19185523, 19185524]; NDUFB9 [PMID 7180843, 10453733, 11047755, 19185523, 19185524]; NDUFC1 [PMID 7180843, 10453733, 11047755, 19185523, 19185524]; NDUFC2 [PMID 7180843, 10453733, 11047755, 19185523, 19185524]; NDUFS1 [PMID 7180843, 10453733, 11047755, 19185523, 19185524]; NDUFS2 [PMID 7180843, 10453733, 11047755, 19185523, 19185524]; NDUFS3 [PMID 7180843, 10453733, 11047755, 19185523, 19185524]; NDUFS4 [PMID 7180843, 10453733, 11047755, 19185523, 19185524]; NDUFS5 [PMID 7180843, 10453733, 11047755, 19185523, 19185524]; NDUFS6 [PMID 7180843, 10453733, 11047755, 19185523, 19185524]; NDUFS7 [PMID 7180843, 10453733, 11047755, 19185523, 19185524]; NDUFS8 [PMID 7180843, 10453733, 11047755, 19185523, 19185524]; NDUFV1 [PMID 7180843, 10453733, 11047755, 19185523, 19185524]; NDUFV2 [PMID 7180843, 10453733, 11047755, 19185523, 19185524]; NDUFV3 [PMID 7180843, 10453733, 11047755, 19185523, 19185524]; PFKL [PMID 340460, 2115809, 2923620, 3338458, 8401296, 8549872 and 7 more]; PFKM [PMID 340460, 2115809, 2923620, 3338458, 8401296, 8549872 and 7 more]; PFKP [PMID 340460, 2115809, 2923620, 3338458, 8401296, 8549872 and 7 more]; PYCR1 [PMID 3597357, 9214289, 10453733, 11047755]; PYCR2 [PMID 3597357, 9214289, 10453733, 11047755]; PYCR3 [PMID 3597357, 9214289, 10453733, 11047755]; SGPL1 [PMID 10567687, 11491533, 13163064, 15105273, 15659606].
VNN2 catalyses a step that follows the step catalysed by TUSC3 [PMID 7180843, 10453733, 11047755, 19185523, 19185524]; UQCR10 [PMID 10453733, 11047755]; UQCR11 [PMID 10453733, 11047755]; UQCRB [PMID 10453733, 11047755]; UQCRC1 [PMID 10453733, 11047755]; UQCRC2 [PMID 10453733, 11047755]; UQCRFS1 [PMID 10453733, 11047755]; UQCRH [PMID 10453733, 11047755]; UQCRQ [PMID 10453733, 11047755].
VNN2 catalyses a step that precedes the step catalysed by ACAA1 [PMID 3597357, 4062874, 10453733, 10502673, 11047755]; ACAA2 [PMID 3597357, 4062874, 10453733, 10502673, 11047755]; CFAP410 [PMID 340460, 2115809, 2923620, 3338458, 8401296, 8549872 and 7 more]; COX4I1 [PMID 10453733, 10869362, 11047755, 12241082]; COX4I2 [PMID 10453733, 10869362, 11047755, 12241082]; COX5A [PMID 10453733, 10869362, 11047755, 12241082]; COX5B [PMID 10453733, 10869362, 11047755, 12241082]; COX6A1 [PMID 10453733, 10869362, 11047755, 12241082]; COX6A2 [PMID 10453733, 10869362, 11047755, 12241082]; COX6B1 [PMID 10453733, 10869362, 11047755, 12241082]; COX6B2 [PMID 10453733, 10869362, 11047755, 12241082]; COX6C [PMID 10453733, 10869362, 11047755, 12241082]; COX7A1 [PMID 10453733, 10869362, 11047755, 12241082]; COX7A2 [PMID 10453733, 10869362, 11047755, 12241082]; COX7A2L [PMID 10453733, 10869362, 11047755, 12241082]; COX7B [PMID 10453733, 10869362, 11047755, 12241082]; COX7B2 [PMID 10453733, 10869362, 11047755, 12241082]; COX7C [PMID 10453733, 10869362, 11047755, 12241082]; COX8A [PMID 10453733, 10869362, 11047755, 12241082]; COX8C [PMID 10453733, 10869362, 11047755, 12241082]; CYC1 [PMID 10453733, 11047755]; DHODH [PMID 9693067, 10453733, 10727948, 11047755]; ENTPD1 [PMID 3081514, 10453733, 11047755]; ENTPD3 [PMID 3081514, 10453733, 11047755]; ENTPD8 [PMID 3081514, 10453733, 11047755].
VNN2 catalyses a step that precedes the step catalysed by ETFDH [PMID 10444348, 10453733, 11047755, 12049629]; HADHB [PMID 3597357, 4062874, 10453733, 10502673, 11047755]; HMGCR [PMID 3657558, 10567687, 11491533, 17153586, 17581819]; LEFTY1 [PMID 3597357, 9214289, 10453733, 11047755]; MARK1 [PMID 340460, 2115809, 2923620, 3338458, 8401296, 8549872 and 7 more]; MYO5B [PMID 3597357, 4062874, 10453733, 10502673, 11047755]; NDUFA1 [PMID 7180843, 10453733, 11047755, 19185523, 19185524]; NDUFA10 [PMID 7180843, 10453733, 11047755, 19185523, 19185524]; NDUFA11 [PMID 7180843, 10453733, 11047755, 19185523, 19185524]; NDUFA12 [PMID 7180843, 10453733, 11047755, 19185523, 19185524]; NDUFA13 [PMID 7180843, 10453733, 11047755, 19185523, 19185524]; NDUFA2 [PMID 7180843, 10453733, 11047755, 19185523, 19185524]; NDUFA3 [PMID 7180843, 10453733, 11047755, 19185523, 19185524]; NDUFA4 [PMID 7180843, 10453733, 11047755, 19185523, 19185524]; NDUFA5 [PMID 7180843, 10453733, 11047755, 19185523, 19185524]; NDUFA6 [PMID 7180843, 10453733, 11047755, 19185523, 19185524]; NDUFA7 [PMID 7180843, 10453733, 11047755, 19185523, 19185524]; NDUFA8 [PMID 7180843, 10453733, 11047755, 19185523, 19185524]; NDUFA9 [PMID 7180843, 10453733, 11047755, 19185523, 19185524]; NDUFAB1 [PMID 7180843, 10453733, 11047755, 19185523, 19185524]; NDUFB1 [PMID 7180843, 10453733, 11047755, 19185523, 19185524]; NDUFB10 [PMID 7180843, 10453733, 11047755, 19185523, 19185524]; NDUFB2 [PMID 7180843, 10453733, 11047755, 19185523, 19185524]; NDUFB3 [PMID 7180843, 10453733, 11047755, 19185523, 19185524]; NDUFB4 [PMID 7180843, 10453733, 11047755, 19185523, 19185524].
VNN2 catalyses a step that precedes the step catalysed by NDUFB5 [PMID 7180843, 10453733, 11047755, 19185523, 19185524]; NDUFB6 [PMID 7180843, 10453733, 11047755, 19185523, 19185524]; NDUFB7 [PMID 7180843, 10453733, 11047755, 19185523, 19185524]; NDUFB8 [PMID 7180843, 10453733, 11047755, 19185523, 19185524]; NDUFB9 [PMID 7180843, 10453733, 11047755, 19185523, 19185524]; NDUFC1 [PMID 7180843, 10453733, 11047755, 19185523, 19185524]; NDUFC2 [PMID 7180843, 10453733, 11047755, 19185523, 19185524]; NDUFS1 [PMID 7180843, 10453733, 11047755, 19185523, 19185524]; NDUFS2 [PMID 7180843, 10453733, 11047755, 19185523, 19185524]; NDUFS3 [PMID 7180843, 10453733, 11047755, 19185523, 19185524]; NDUFS4 [PMID 7180843, 10453733, 11047755, 19185523, 19185524]; NDUFS5 [PMID 7180843, 10453733, 11047755, 19185523, 19185524]; NDUFS6 [PMID 7180843, 10453733, 11047755, 19185523, 19185524]; NDUFS7 [PMID 7180843, 10453733, 11047755, 19185523, 19185524]; NDUFS8 [PMID 7180843, 10453733, 11047755, 19185523, 19185524]; NDUFV1 [PMID 7180843, 10453733, 11047755, 19185523, 19185524]; NDUFV2 [PMID 7180843, 10453733, 11047755, 19185523, 19185524]; NDUFV3 [PMID 7180843, 10453733, 11047755, 19185523, 19185524]; PANK1 [PMID 10567687, 11491533, 17631502]; PANK2 [PMID 10567687, 11491533]; PANK3 [PMID 10567687, 11491533, 17631502]; PANK4 [PMID 10567687, 11491533]; PFKL [PMID 340460, 2115809, 2923620, 3338458, 8401296, 8549872 and 7 more]; PFKM [PMID 340460, 2115809, 2923620, 3338458, 8401296, 8549872 and 7 more]; PFKP [PMID 340460, 2115809, 2923620, 3338458, 8401296, 8549872 and 7 more].
VNN2 catalyses a step that precedes the step catalysed by PYCR1 [PMID 3597357, 9214289, 10453733, 11047755]; PYCR2 [PMID 3597357, 9214289, 10453733, 11047755]; PYCR3 [PMID 3597357, 9214289, 10453733, 11047755]; TUSC3 [PMID 7180843, 10453733, 11047755, 19185523, 19185524]; UQCR10 [PMID 10453733, 11047755]; UQCR11 [PMID 10453733, 11047755]; UQCRB [PMID 10453733, 11047755]; UQCRC1 [PMID 10453733, 11047755]; UQCRC2 [PMID 10453733, 11047755]; UQCRFS1 [PMID 10453733, 11047755]; UQCRH [PMID 10453733, 11047755]; UQCRQ [PMID 10453733, 11047755].
VNN2 controls consumption of ferricytochrome c [PMID 10453733, 11047755]; pantetheine [PMID 8934567, 10567687, 11491533, 22155241, 25478849, 32234503]; ubiquinol-10 [PMID 10453733, 11047755].
VNN2 controls production of coenzyme Q10 [PMID 10453733, 11047755]; cysteaminium [PMID 8934567, 10567687, 11491533, 22155241, 25478849, 32234503]; ferrocytochrome c [PMID 10453733, 11047755]; pantothenic acid [PMID 10567687, 11491533].
VNN2 is in a complex with VNN1; VNN3P.